Common variable immunodeficiency
KEGG disease H00088
Category: Immune system disease

There are three major categories of antibody deficiencies: (a) defects in early B cell development, (b) hyper-IgM syndromes (also called class switch recombination defects), and (c) common variable immunodeficiency (CVID). Category (c) CVID, also called acquired hypogammaglobulinemia, adult-onset hypogammaglobulinemia, or dysgammaglobulinemia, is a heterogeneous group of disorders involving both B-cell and T-cell immune function, the predominant manifestation of which is hypogammaglobulinemia. CVID is characterized by recurrent bacterial infections, decreased serum Ig levels, and abnormal antibody responses. The mutated genes that produce the CVID phenotype are known only for a minority of patients, and they are diverse in their influence on immune function. Homozygous mutations in ICOS are clearly the cause of disease. Heterozygous mutations in the TNF receptor family member TACI (transmembrane activator and calcium-modulating cyclophilin ligand interactor) can be found in up to 10% of patients with CVID.

## Genes
(CVID1) ICOS (inducible T cell costimulator)
(CVID2/IGAD2) TNFRSF13B (TNF receptor superfamily member 13B)
(CVID3) CD19 (CD19 molecule)
(CVID4) TNFRSF13C (TNF receptor superfamily member 13C)
(CVID5) MS4A1 (membrane spanning 4-domains A1)
(CVID6) CD81 (CD81 molecule)
(CVID7) CR2 (complement C3d receptor 2)
(CVID8) LRBA (LPS responsive beige-like anchor protein)
(CVID10) NFKB2 (nuclear factor kappa B subunit 2)
(CVID11) IL21 (interleukin 21)
(CVID12) NFKB1 (nuclear factor kappa B subunit 1)
(CVID13) IKZF1 (IKAROS family zinc finger 1)
(CVID14) IRF2BP2 (interferon regulatory factor 2 binding protein 2)
(CVID15) SEC61A1 (SEC61 translocon subunit alpha 1)
(CVID16) SH3GL1 (SH3 domain containing GRB2 like 1, endophilin A2)

## Pathways
PI3K-Akt signaling pathway (hsa04151)
B cell receptor signaling pathway (hsa04662)
T cell receptor signaling pathway (hsa04660)

## Networks
TNF signaling (nt06516)
TCR/BCR signaling (nt06537)

## Parent group
Disorders of adaptive immunity
Primary immunodeficiency disease

## Subgroups
Immunoglobulin A deficiency (IGAD)

## Classification
Human diseases in ICD-11 classification > 04 Diseases of the immune system > Primary immunodeficiencies > 4A01  Primary immunodeficiencies due to disorders of adaptive immunity
Pathway-based classification of diseases > Signal transduction > nt06516  TNF signaling
Pathway-based classification of diseases > Immune system > nt06537  TCR/BCR signaling

## Cross-references
ICD-11: 4A01.0Z
MeSH: D017074
OMIM: 607594 240500 609529 613493 613494 613495 613496 614699 614700 615577 615767 616576 616873 617765 620670 621743

## References
Morra M et al. Genetic diagnosis of primary immune deficiencies. Immunol Allergy Clin North Am 28:387-412, x (2008) doi:10.1016/j.iac.2008.01.004
Geha RS et al. Primary immunodeficiency diseases: an update from the International Union of Immunological Societies Primary Immunodeficiency Diseases Classification Committee. J Allergy Clin Immunol 120:776-94 (2007) doi:10.1016/j.jaci.2007.08.053
Park JH et al. Perspectives on common variable immune deficiency. Ann N Y Acad Sci 1246:41-9 (2011) doi:10.1111/j.1749-6632.2011.06338.x
Grimbacher B et al. Homozygous loss of ICOS is associated with adult-onset common variable immunodeficiency. Nat Immunol 4:261-8 (2003) PMID:12577056 [CVID1]
Castigli E et al. TACI is mutant in common variable immunodeficiency and IgA deficiency. Nat Genet 37:829-34 (2005) PMID:16007086 [CVID2, IGAD2]
van Zelm MC et al. An antibody-deficiency syndrome due to mutations in the CD19 gene. N Engl J Med 354:1901-12 (2006) PMID:16672701 [CVID3]
Warnatz K et al. B-cell activating factor receptor deficiency is associated with an adult-onset antibody deficiency syndrome in humans. Proc Natl Acad Sci U S A 106:13945-50 (2009) PMID:19666484 [CVID4]
Kuijpers TW et al. CD20 deficiency in humans results in impaired T cell-independent antibody responses. J Clin Invest 120:214-22 (2010) PMID:20038800 [CVID5]
van Zelm MC et al. CD81 gene defect in humans disrupts CD19 complex formation and leads to antibody deficiency. J Clin Invest 120:1265-74 (2010) PMID:20237408 [CVID6]
Thiel J et al. Genetic CD21 deficiency is associated with hypogammaglobulinemia. J Allergy Clin Immunol 129:801-810.e6 (2012) PMID:22035880 [CVID7]
Charbonnier LM et al. Regulatory T-cell deficiency and immune dysregulation, polyendocrinopathy, enteropathy, X-linked-like disorder caused by loss-of-function mutations in LRBA. J Allergy Clin Immunol 135:217-27 (2015) PMID:25468195 [CVID8]
Chen K et al. Germline mutations in NFKB2 implicate the noncanonical NF-kappaB pathway in the pathogenesis of common variable immunodeficiency. Am J Hum Genet 93:812-24 (2013) PMID:24140114 [CVID10]
Salzer E et al. Early-onset inflammatory bowel disease and common variable immunodeficiency-like disease caused by IL-21 deficiency. J Allergy Clin Immunol 133:1651-9.e12 (2014) PMID:24746753 [CVID11]
Fliegauf M et al. Haploinsufficiency of the NF-kappaB1 Subunit p50 in Common Variable Immunodeficiency. Am J Hum Genet 97:389-403 (2015) PMID:26279205 [CVID12]
Goldman FD et al. Congenital pancytopenia and absence of B lymphocytes in a neonate with a mutation in the Ikaros gene. Pediatr Blood Cancer 58:591-7 (2012) PMID:21548011 [CVID13]
Keller MD et al. Mutation in IRF2BP2 is responsible for a familial form of common variable immunodeficiency disorder. J Allergy Clin Immunol 138:544-550.e4 (2016) PMID:27016798 [CVID14]
Schubert D et al. Plasma cell deficiency in human subjects with heterozygous mutations in Sec61 translocon alpha 1 subunit (SEC61A1). J Allergy Clin Immunol 141:1427-1438 (2018) PMID:28782633 [CVID15]
Mehawej C et al. Endophilin A2 Deficiency Impairs Antibody Production in Humans. J Clin Immunol 45:37 (2024) PMID:39499372 [CVID16]
